Type: protein
Organism: Homo sapiens

Targets:
[this protein] increases the expression of ANGPT2 by transcriptional regulation (indirect). PMID 22792348
[this protein] increases the expression of ERG by transcriptional regulation (indirect). PMID 21536859
[this protein] increases the expression of MEF2C by transcriptional regulation (indirect). PMID 21261500

Regulator: LYL1
Identifier: P12980
Protein name: Protein lyl-1